taurodeoxycholate amidohydrolase
KEGG reaction R04487

Equation
Taurodeoxycholate + H2O <=> Deoxycholic acid + Taurine

Compounds
* H2O (C00001, H2O)
* Taurine (C00245, C2H7NO3S)
* Deoxycholic acid (C04483, C24H40O4)
* Taurodeoxycholate (C05463, C26H45NO6S)

Substrate-product pairs
* Deoxycholic acid / Taurodeoxycholate (RC00090)
* Taurine / Taurodeoxycholate (RC00096)

Enzymes
* choloylglycine hydrolase (EC 3.5.1.24)

Orthologs
* choloylglycine hydrolase (cbh, bsh, K01442)
